MNXR133464: glucose-6-phosphate dehydrogenase (NADP(+))

Reaction: thio-NAD (MNXM1102098) + D-glucose 6-phosphate (MNXM1364111) = 6-phospho-D-glucono-1,5-lactone (MNXM1104491) + thio-NADH (MNXM162778)
Not balanced or not checked.
EC numbers: 1.1.1.49 (glucose-6-phosphate dehydrogenase (NADP(+)))

The same reaction in each source database:
- SABIO-RK 7774: Glucose 6-phosphate + thio-NAD+ = H+ + 6-Phospho-D-glucono-1,5-lactone + thio-NADH
